RHEA:31427: exo-alpha-bergamotene synthase

Enzyme classification: EC 4.2.3.81, exo-alpha-bergamotene synthase
Equation: (2E,6E)-farnesyl diphosphate = (1S,5S,6R)-alpha-bergamotene + diphosphate
Participants:
- (2E,6E)-farnesyl diphosphate [2-trans,6-trans-farnesyl diphosphate(3−)]: CHEBI:175763; formula C15H25O7P2, charge -3; SMILES CC(C)=CCC/C(C)=C/CC/C(C)=C/COP(=O)([O-])OP(=O)([O-])[O-]
- (1S,5S,6R)-alpha-bergamotene [(−)-exo-α-bergamotene]: CHEBI:62756; formula C15H24, charge 0; SMILES CC(C)=CCC[C@]1(C)[C@H]2CC=C(C)[C@@H]1C2
- diphosphate [diphosphate(3−)]: CHEBI:33019; formula HO7P2, charge -3; SMILES O=P([O-])([O-])OP(=O)([O-])O
Reaction SMILES (left to right): CC(C)=CCC/C(C)=C/CC/C(C)=C/COP(=O)([O-])OP(=O)([O-])[O-]>>CC(C)=CCC[C@]1(C)[C@H]2CC=C(C)[C@@H]1C2.O=P([O-])([O-])OP(=O)([O-])O
Status: approved, chemically balanced.
Cross-references: MetaCyc RXN-8621; KEGG R10732

Enzymes curated in Swiss-Prot (11 proteins, 10 organisms):
- Cananga odorata (Ylang-ylang tree) (Uvaria odorata): TPS3, Sesquiterpene synthase TPS3 (A0A7G5KLV2; physiological direction left-to-right; experimental; PMID:25956881)
- Hedychium coronarium (White butterfly ginger-lily): TPS8, Monoterpene synthase 8, chloroplastic (U5PZT6; physiological direction left-to-right; experimental; PMID:25056927)
- Lavandula angustifolia (Lavender): Exo-alpha-bergamotene synthase (Q2XSC4; experimental; PMID:17662687)
- Phyla dulcis (Aztec sweet herb) (Lippia dulcis): Trans-alpha-bergamotene synthase (J7LQ09; experimental; PMID:22867794)
- Santalum album (Indian sandalwood): Santalene synthase (E3W202; experimental; PMID:21454632)
- Santalum austrocaledonicum (Sandalwood): Santalene synthase (E3W203; experimental; PMID:21454632)
- Santalum spicatum (Australian sandalwood): Santalene synthase (E3W204; experimental; PMID:21454632)
- Solanum habrochaites (Wild tomato) (Lycopersicon hirsutum): TPS17, Terpene synthase 17 (G8H5N0; physiological direction left-to-right; experimental; PMID:21818683)
- Solanum lycopersicum (Tomato) (Lycopersicon esculentum): TPS17, Terpene synthase 17 (G5CV52; physiological direction left-to-right; experimental; PMID:21818683)
- Zea mays (Maize): TPS10, (E)-beta-farnesene synthase (Q2NM15; physiological direction left-to-right; experimental; PMID:16418295, PMID:19646721, PMID:21607717); TPS4, 7-epi-sesquithujene synthase (Q6JD73; physiological direction left-to-right; experimental; PMID:15075399, PMID:25940560)

Literature: PMID:21818683, PMID:16418295, PMID:21454632, PMID:22867794, PMID:17662687
